Pathway figure: Schematic summary of aberrant T-cell immunity in glaucoma
Paper: Clonally expanded HSP-specific T cells contribute to glaucomatous neurodegeneration via the mTORC1 pathway. Zhiruo Wang, et al. J Neuroinflammation. 2026;23(NA). PMC13067542, F9
Possible Homo sapiens genes, matched automatically to the figure's text: HSP90B2P, APCS, CD4, CD8A, CD8B, HSPB1, HSPB2, TNC, TNN, TNR, TNXB, CYLD, TNMD, MFT2

Caption: A schematic summary of aberrant T-cell immunity in glaucoma. Elevated IOP induces stress in retinal ganglion cells (RGCs), leading to the upregulation and release of heat shock proteins (HSPs). Disruption of the blood–retina barrier allows infiltrating T cells to encounter HSP antigens presented by antigen-presenting cells (e.g., microglia*, astrocytes) via MHC-II to CD4⁺ T cells, or directly by stressed RGCs via MHC-I to CD8⁺ T cells. The persistent release of HSPs and the cyclical migration of activated T cells allow peripheral immune organs to maintain and amplify this response. Upon antigen recognition, activation of the mTORC1 pathway in T cells further enhances clonal expansion and exacerbates immune dysregulation. This dual antigen-presentation pathway triggers T-cell activation, clonal amplification, and the secretion of pro-inflammatory mediators, initiating a neuroinflammatory cascade that drives sustained RGC injury
